Pathway figure: DHEA is synthesized from pregnenolone through the Δ5pathway (red arrows) thanks the activity of the enzyme CYP17A1
Paper: Do Dehydroepiandrosterone (DHEA) and Its Sulfate (DHEAS) Play a Role in the Stress Response in Domestic Animals?. Gianfranco Gabai, et al. Front Vet Sci. 2020;7:588835. PMC7649144, Figure 1
Candidate Homo sapiens genes, from OCR of the figure and alias matching: STS, CYP11A1, HSD3B2, CYP19A1

Caption: DHEA is synthesized from pregnenolone through the Δ5pathway (red arrows) thanks the activity of the enzyme CYP17A1. DHEA synthesis occurs in two steps, which are both mediated by CYP17A1, which compete for pregnenolone with HSD3B2, the initiator of the Δ4pathway necessary for mineralocorticoid and glucocorticoid production. DHEA can be interconverted into DHEAS and metabolized in several extra-adrenal and extra-gonadal tissues to give rise to biologically active metabolites such as androst-5-ene-3β,17β-diol and oxygenated metabolites (in gray). The ability of a steroidogenic tissue to synthesize DHEA depends on the expression and activity of CYP17A, its interaction with CYB5, and the expression of HSD3B2, which competes with CYP17A for substrates. This figure describes the general pathways involved in DHEA synthesis and metabolism, and pose some emphasis on the main enzymes involved. CYP11A1 is an inner mitochondrial membrane enzyme, also known as cytochrome P450scc (side chain cleavage), which converts cholesterol to pregnenolone. CYP17A, also known as cytochrome P450c17, is the key enzyme of the Δ5pathway that catalyzes the conversion of pregnenolone to DHEA in two steps: (a) 17α-hydroxylation of pregnenolone and progesterone; (b) 17,20-lyase reactions required to break the C17–C20 bond of 17-OH-pregnenolone and 17-OH-progesterone and produce C19-androgens (i.e., DHEA and androstenedione). CYB5A, also known as cytochrome b5, is an allosteric enhancer of the 17,20-lyase activity of CYP17A. HSD3B2, also known as 3β-hydroxysteroid dehydrogenase, Δ4/Δ5-isomerase (3βHSD) type 2, is the key enzyme of the Δ4pathway, which catalyzes the oxidation of the hydroxyl group on carbon 3 of steroids to a keto group and, simultaneously, the isomerization of the double bond from the B ring (Δ5 steroids) to the A ring (Δ4 steroids). 17βHSD (17β-hydroxysteroid dehydrogenase) converts androstenedione to testosterone, and DHEA to androst-5-ene-3β,17β-diol. CYP19A1, also known as cytochrome P450aro (aromatase), converts testosterone to 17β-estraidiol and androstenedione to estrone. SULT2A1 (DHEA sulfotransferase) converts DHEA in DHEAS. STS (steroid sulfatase) is the primary enzyme involved in steroid desulfation. CYP7B is the main responsible for the generation of 7α-hydroxylated steroids in diverse extra-hepatic tissues.
